A KEGG ortholog group

[Reactions catalysed]
UDP-3-O-(3-hydroxytetradecanoyl)-N-acetylglucosamine + H2O <=> UDP-3-O-(3-hydroxytetradecanoyl)-D-glucosamine + Acetate (R04587)

[Pathways]
Lipopolysaccharide biosynthesis (map00540)
Metabolic pathways (map01100)

[Modules]
KDO2-lipid A biosynthesis, Raetz pathway, LpxL-LpxM type (M00060)
KDO2-lipid A biosynthesis, Raetz pathway, non-LpxL-LpxM type (M00866)

[Functional classification]
KEGG Orthology (KO) > Brite Hierarchies > Protein families: metabolism > Lipopolysaccharide biosynthesis proteins
Enzymes > 3. Hydrolases > 3.5  Acting on carbon-nitrogen bonds, other than peptide bonds > 3.5.1  In linear amides > 3.5.1.108  UDP-3-O-acyl-N-acetylglucosamine deacetylase
Lipopolysaccharide biosynthesis proteins > Lipid A

The ortholog described above: UDP-3-O-[3-hydroxymyristoyl] N-acetylglucosamine deacetylase
KEGG ortholog K02535
Symbol: lpxC
EC: 3.5.1.108

[Genes in model organisms]
Arabidopsis thaliana (thale cress): LpxC1, LpxC3, LpxC4, LpxC5
Escherichia coli K-12 MG1655: lpxC
Oryza sativa japonica (Japanese rice): 4332110
Pseudomonas aeruginosa PAO1: lpxC
Synechocystis sp. PCC 6803: lpxC

[Cross-references]
COG: COG0774
GO: 0008759

[References]
Hyland SA et al. Cloning, expression, and purification of UDP-3-O-acyl-GlcNAc deacetylase from Pseudomonas aeruginosa: a metalloamidase of the lipid A biosynthesis pathway. J Bacteriol 179:2029-37 (1997) PMID:9068651
Hernick M et al. UDP-3-O-((R)-3-hydroxymyristoyl)-N-acetylglucosamine deacetylase functions through a general acid-base catalyst pair mechanism. J Biol Chem 280:16969-78 (2005) doi:10.1074/jbc.M413560200
Li C et al. Pathway for lipid A biosynthesis in Arabidopsis thaliana resembling that of Escherichia coli. Proc Natl Acad Sci U S A 108:11387-92 (2011) doi:10.1073/pnas.1108840108
